Organism: Homo sapiens
Source: CollecTRI2
Regulator class: candidate transcription cofactor
Content: signed links from curated resources and from text mining of abstracts (ExTRI2); counts in brackets are statements of an increase or a decrease

Activated targets (1):
- HMOX1 (heme oxygenase 1): ExTRI2; PMID 28270832

Repressed targets (1):
- MIR372 (microRNA 372): ExTRI2; PMID 37445863

Targets with no sign in the literature, given a positive sign by the database's default rules (2):
- ATF4 (activating transcription factor 4): ExTRI2; PMID 27125785
- ATF6 (activating transcription factor 6): ExTRI2; PMID 27125785

Regulator: ACTR8 (actin related protein 8)
